IMP biosynthesis via salvage pathway in Schizosaccharomyces pombe (strain 972 / ATCC 24843) (Fission yeast)

Class: Purine metabolism

Sub-pathway: IMP from AMP
Step 1 of 1: AMP deaminase, gene ada1, UniProt P50998, EC 3.5.4.6
  AMP + H2O + H(+) = IMP + NH4(+) [RHEA:14777] PMID:8440738
  Cofactors: Zn(2+)
  Location: Cytoplasm
  Function: AMP deaminase plays a critical role in energy metabolism.
